MNXR116546: RXN-10855.c

Reaction: L-2-aminoadipate + NAD(P)H = NAD(P) + L-1-piperideine-6-carboxylate + 2 H2O
Not balanced or not checked.
Compounds:
- L-2-aminoadipate (MNXM1368894; chebi:58672), C6H10NO4, charge -1, SMILES [NH3+][C@@H](CCCC(=O)[O-])C(=O)[O-]
- NAD(P)H (MNXM162231; metacycM:NADH-P-OR-NOP), C21H26N7O14P2*, charge -2, SMILES [*]O[C@@H]1[C@H](O)[C@@H](COP(=O)([O-])OP(=O)([O-])OC[C@H]2O[C@@H](N3C=CCC(C(N)=O)=C3)[C@H](O)[C@@H]2O)O[C@H]1N1C=NC2=C1N=CN=C2N
- NAD(P) (MNXM137; metacycM:NAD-P-OR-NOP), C21H25N7O14P2*, charge -1, SMILES [*]O[C@@H]1[C@H](O)[C@@H](COP(=O)([O-])OP(=O)([O-])OC[C@H]2O[C@@H]([N+]3=CC=CC(C(N)=O)=C3)[C@H](O)[C@@H]2O)O[C@H]1N1C=NC2=C(N)N=CN=C21
- L-1-piperideine-6-carboxylate (MNXM748; chebi:58769), C6H8NO2, charge -1, SMILES O=C([O-])[C@@H]1CCCC=N1
- H2O (WATER; mnx:WATER), H2O, charge 0, SMILES [H]O[H]
EC numbers: 1.2.1.31 (L-aminoadipate-semialdehyde dehydrogenase)

The same reaction in each source database:
- MetaCyc RXN-10855: 1-piperideine 6-carboxylate + NAD(P)+ + 2 H2O => L-2-aminoadipate + NAD(P)H + H+
- ModelSEED rxn21159 (RXN-10855.c): 2 H2O + delta1-Piperideine-6-L-carboxylate + NAD-P-OR-NOP = H+ + L-2-Aminoadipate + NADH-P-OR-NOP
